Curated chemical-gene interactions, Comparative Toxicogenomics Database
Organism: Mus musculus

The compound results in decreased phosphorylation of protein:
- Akt1 (PMID 30038268)

Interactions in context:
- the compound promotes the reaction [POLG protein results in decreased phosphorylation of AKT1 protein] (PMID 30038268)
- the compound inhibits the reaction [[trimethyltin chloride results in increased abundance of trimethyltin] which results in increased expression of HSD11B1 mRNA] (PMID 30993381)
- the compound inhibits the reaction [[trimethyltin chloride results in increased abundance of trimethyltin] which results in increased expression of IL6 mRNA] (PMID 30993381)

Effects on cell and tissue processes:
- the compound promotes the reaction [POLG protein results in decreased activation of protein kinase B activity], in Epidermis, Cell Line (PMID 30038268)
- the compound results in decreased activation of protein kinase B activity, in Epidermis, Cell Line (PMID 30038268)
- the compound inhibits the reaction [mono-(2-ethylhexyl)phthalate results in increased glucose import], in 3T3-L1 Cells, Adipocytes (PMID 31009676)
- the compound inhibits the reaction [[mono-(2-ethylhexyl)phthalate results in increased glucose import] which results in increased uptake of Deoxyglucose], in 3T3-L1 Cells, Adipocytes (PMID 31009676)
- the compound results in decreased glucose import, in 3T3-L1 Cells, Adipocytes (PMID 31009676)
- [the compound results in decreased glucose import] which results in decreased uptake of Deoxyglucose, in 3T3-L1 Cells, Adipocytes (PMID 31009676)
- the compound promotes the reaction [POLG protein results in increased negative regulation of cell population proliferation], in Epidermis, Cell Line (PMID 30038268)
- the compound results in increased negative regulation of cell population proliferation, in Epidermis, Cell Line (PMID 30038268)
- the compound promotes the reaction [POLG protein results in decreased protein lipidation involved in autophagosome assembly], in Epidermis, Cell Line (PMID 30038268)

Compound: 1,3-dihydro-1-(1-((4-(6-phenyl-1H-imidazo(4,5-g)quinoxalin-7-yl)phenyl)methyl)-4-piperidinyl)-2H-benzimidazol-2-one (MeSH C532657)
